EC 3.2.1.97: endo-alpha-N-acetylgalactosaminidase (BRENDA) (part 3 of 3)
Reaction: beta-D-galactosyl-(1->3)-N-acetyl-alpha-D-galactosaminyl-[glycoprotein]-L-serine/L-threonine + H2O = beta-D-galactosyl-(1->3)-N-acetyl-D-galactosamine + [glycoprotein]-L-serine/L-threonine

pH range:
- 4-6 (68% activity at pH 4.0, 73% activity at pH 6.0); Bifidobacterium longum [Katayama 2005]
- 4-9 (about 50% of maximal activity at pH 4.0 and at pH 9.0); Alcaligenes sp. [Fan 1988]
- 5.5-7 (about 50% of maximal activity at pH 5.5 and at pH 7.0); Streptococcus pneumoniae [Kobata 1978, Endo 1976]
- 6-8.8 (pH 6.0: about 40% of maximal activity, pH 8.8: about 60% of maximal activity); Streptococcus pneumoniae [Umemoto 1977]
- 6-9 (retains more than 80% activity); Clostridium perfringens [Ashida 2008]

Temperature optimum:
- 35-37 °C; Brevibacillus laterosporus [Yoshimoto 1990]
- 37 °C; Trichoderma virens [Prasad 1997]
- 37 °C (assay at); Streptococcus pneumoniae R6, Bifidobacterium longum [Willis 2009, Ashida 2010]
- 40-45 °C; Alcaligenes sp. [Fan 1988]
- 45 °C; Enterococcus faecalis [Goda 2008]
- 55 °C; Bifidobacterium bifidum [Kiyohara 2012]
- 60 °C; Bifidobacterium longum, Clostridium perfringens [Fujita 2005, Katayama 2005, Ashida 2008]
- 60 °C (assay at); Bifidobacterium longum [Suzuki 2009]

pH stability:
- 3-11 (the enzyme is stable over the pH range of 3.0-11.0); Bifidobacterium bifidum [Kiyohara 2012]
- 3.5-9 (37°C, 1 h, stable); Brevibacillus laterosporus [Yoshimoto 1990]
- 4-10 (37°C, 30 min, stable); Bacillus sp. (in: Bacteria) [Ashida 2000a]
- 4.5-6.5 (30°C, 1 h, stable); Alcaligenes sp. [Fan 1988]

Thermal stability:
- 35 °C (10 min, stable below); Alcaligenes sp. [Fan 1988]
- 37 °C (stable up to); Bifidobacterium longum [Fujita 2005]
- 37 °C (the enzyme is stable up to 37°C and retains 73% activity after incubation at 45°C for 30 min in 50 mM acetate buffer (pH 5.0)); Bifidobacterium longum [Fujita 2005, Katayama 2005]
- 45 °C (pH 5.0, 30 min, enzyme retains 73% of initial activity); Bifidobacterium longum [Fujita 2005]
- 45 °C (the enzyme is stable up to 45°C); Bifidobacterium bifidum [Kiyohara 2012]
- 55 °C (1 h, stable below); Brevibacillus laterosporus [Yoshimoto 1990]
- 55 °C (10 min, complete inactivation); Alcaligenes sp. [Fan 1988]
- 55 °C (10 min, stable); Bacillus sp. (in: Bacteria) [Ashida 2000a]
- 70 °C (1 h, complete inactivation); Brevibacillus laterosporus [Yoshimoto 1990]

Storage:
- -20°C, 2 months, stable; Streptococcus pneumoniae [Glasgow 1977]
- -20°C, stable for 3 months; Streptococcus pneumoniae [Endo 1976]

Crystal structure:
- purified recombinant His-tagged enzyme, X-ray diffraction structure analysis at 2.0-2.5 A resolution; Bifidobacterium longum [Suzuki 2009]
- purified recombinant isolated catalytic domain, hanging drop vapour diffusion method at 19°C, 1 ml of 15 mg/ml protein in 20 mM Tris-HCl, pH 8.0, is mixed with 1 ml 25% PEG 1500. Removal of the His6-tag is unnecessary for crystallization. Crystals are cryoprotected in 1 ml 33% PEG 1500 supplemented with 6% MPD, X-ray diffraction structure determination and analysis at 2.0 A resolution; Streptococcus pneumoniae TIGR4 [Gregg 2009]

Cloning:
- EngCP expressed in Escherichia coli; Clostridium perfringens [Ashida 2008]
- expressed by silkworm-baculovirus expression system; Enterococcus faecalis [Morio 2019]
- expressed in Escherichia coli BL21(DE3)DELTAlacZ cells; Bifidobacterium bifidum [Kiyohara 2012]
- expression in Escherichia coli; Bifidobacterium longum [Katayama 2005]
- expression in Escherichia coli BL21; Bifidobacterium longum [Fujita 2005]
- expression in Escherichia coli, wild-type and mutants D601N, D605N, D612N, D655N, D665N, E679Q, D682N, D682A, D700N, E723Q, D762N, D762A, D789N, D789A, E822Q, E822A, E828Q, D839N, D864N, D898N, D1058N, D1106N, D1248N, E1276Q, E1302Q, E1350Q; Bifidobacterium longum [Fujita 2005]
- expression of His-tagged EngBF in Escherichia coli strain BL21(DE3); Bifidobacterium longum [Ashida 2010]
- expression of His-tagged truncated EngBF mutants, comprising residues 340-1528 and 340-1694, respectively, and point mutants in Escherichia coli strain BL21(DE3); Bifidobacterium longum [Suzuki 2009]
- expression of the isolated catalytic domain in Escherichia coli strain BL21 Star (DE3); Streptococcus pneumoniae TIGR4 [Gregg 2009]
- expression of wild-type and mutant enzymes in Escherichia coli strain AD202; Streptococcus pneumoniae R6 [Willis 2009]
- into vector pET23a and expressed with a histidine-tag in Escherichia coli BL21(DE3); Enterococcus faecalis [Goda 2008]

Purification:
- by gel filtration; Enterococcus faecalis [Goda 2008]
- HisTrap column chromatography and Superdex 200 gel filtration; Bifidobacterium bifidum [Kiyohara 2012]
- partial; Streptococcus pneumoniae, Streptomyces sp. [Endo 1976, Bhavanandan 1976, Ishii-Karakasa 1992]
- recombinant; Bifidobacterium longum [Fujita 2005]
- recombinant enzyme; Bifidobacterium longum [Katayama 2005]
- recombinant His-tagged EngBF from Escherichia coli strain BL21(DE3) by affinity chromatography and gel filtration; Bifidobacterium longum [Ashida 2010]
- recombinant His-tagged EngBF truncation and point mutants from Escherichia coli strain BL21(DE3) by nickel affinity and anion exchange chromatography, and gel filtration; Bifidobacterium longum [Suzuki 2009]
- recombinant isolated catalytic domain from Escherichia coli strain BL21 Star (DE3); Streptococcus pneumoniae TIGR4 [Gregg 2009]
- recombinant wild-type and mutant enzymes from Escherichia coli strain AD202 by anion exchange chromatography, ultrafiltration, gel filtration, and hydrophobic interaction chromatography; Streptococcus pneumoniae R6 [Willis 2009]

Application:
- analysis (the enzyme can release T-antigen, Galbeta(1-3)GalNAc, a carcinoma-associated marker from human cells, enzyme is useful for detection and determination of T-antigen from human erythrocytes and native human gastric carcinoma cells); Alcaligenes sp. [Fan 1990a]
- analysis (the enzyme is ideally suited to explore the distribution and function of mucin-type glycoproteins on normal and cancer cell surfaces); Streptococcus pneumoniae [Umemoto 1977]
- analysis (the enzyme is useful in the study of the structures of the carbohydrate moieties of various complex carbohydrates); Streptococcus pneumoniae [Kobata 1978]
- synthesis (production of Galbeta(1-3)GalNAc from asialofetuin); Alcaligenes sp. [Fan 1991]
- synthesis (synthesis of a wide variety of O-linked glycopeptides); Streptomyces sp. [Ajisaka 2001]

Names used:
- the enzyme belongs to the glycoside hydrolase family 101, GH101; Streptococcus pneumoniae TIGR4, Streptococcus pneumoniae R6, Bifidobacterium longum [Gregg 2009, Willis 2009, Suzuki 2009]
- endo GalNAc-ase S; Streptomyces sp. [Ajisaka 2001]
- endo-alpha-GalNAc-ase; Bacillus sp. (in: Bacteria), Bifidobacterium bifidum, Bifidobacterium breve, Bifidobacterium longum, Clostridium perfringens [Ashida 2000b, Ashida 2001, Katayama 2005, Ashida 2008, Suzuki 2009]
- endo-alpha-N-acetylgalactosaminidase; Bifidobacterium longum, Bifidobacterium bifidum, Bifidobacterium breve, Enterococcus faecalis, Clostridium perfringens, Streptococcus pneumoniae R6 [Fujita 2005, Katayama 2005, Goda 2008, Ashida 2008, Willis 2009, Ashida 2010, Suzuki 2009, Kiyohara 2012, Morio 2019]
- endo-alpha-N-acetylgalactosaminidase S; Streptomyces sp. [Tanaka 1998, Ishii-Karakasa 1997]
- endo-beta-N-acetylgalactosaminidase; Streptococcus pneumoniae TIGR4 [Gregg 2009]
- endo-EF; Enterococcus faecalis [Goda 2008]
- endo-GalNAc-ase S; Streptomyces sp. [Ishii-Karakasa 1997]
- endoEF; Enterococcus faecalis [Morio 2019]
- EngBF; Bifidobacterium longum [Fujita 2005, Ashida 2008, Ashida 2010, Suzuki 2009]
- EngCP; Clostridium perfringens [Ashida 2008]
- NagBb; Bifidobacterium bifidum [Kiyohara 2012]
- SpGH101; Streptococcus pneumoniae R6 [Willis 2009]

References:
[Kobata 1978] Kobata, A.; Takasaki, S. endo-beta-Galactosidase and endo-alpha-N-acetylgalactosaminidase from Diplococcus pneumoniae (1978), Methods Enzymol., 50, 560-584.
[Endo 1976] Endo, Y.; Kobata, A. Partial purification and characterization of an endo-alpha-N-acetylgalactosaminidase from the culture medium of Diplococcus pneumoniae (1976), J. Biochem., 80, 1-8.
[Umemoto 1977] Umemoto, J.; Bhavanandan, V.P.; Davidson, E.A. Purification and properties of an endo-alpha-N-acetyl-D-galactosaminidase from Diplococcus pneumoniae (1977), J. Biol. Chem., 252, 8609-8614.
[Bhavanandan 1976] Bhavanandan, V.P.; Umemoto, J.; Davidson, E.A. Characterization of an endo-alpha-N-acetyl galactosaminidase from Diplococcus pneumoniae (1976), Biochem. Biophys. Res. Commun., 70, 738-745.
[Fan 1988] Fan, J.Q.; Kadowaki, S.; Yamamoto, K.; Kumagai, H.; Tochikura, T. Purification and characterization of endo-alpha-N-acetylgalactosaminidase from Alcaligenes sp. (1988), Agric. Biol. Chem., 52, 1715-1723.
[Glasgow 1977] Glasgow, L.R.; Paulson, J.C.; Hill, R.L. Systematic purification of five glycosidases from Streptococcus (Diplococcus) pneumoniae (1977), J. Biol. Chem., 252, 8615-8623.
[Yoshimoto 1990] Yoshimoto, T.; Takahashi, E.; Tsuru, D. Purification and enzymatic properties of an endo-alpha-N-acetylgalactosaminidase from Bacillus laterosporus SS-16 (1990), J. Ferment. Bioeng., 70, 348-350.
[Fan 1991] Fan, J.Q.; Yamamoto, K.; Kumagai, H.; Tochikura, T. Unique production of a disaccharide, Galbeta1->3GalNAc, by endo-alpha-N-acetylgalactosaminidase of Alcaligenes sp. (1991), J. Ferment. Bioeng., 72, 92-95.
[Tanaka 1998] Tanaka, Y.; Takahashi, Y.; Shinose, M.; Omura, S.; Karakasa, I.I.; Iwase, H.; Hotta, K. Screening and fermentation of endo-alpha-N-acetylgalactosaminidase S, a mucin-hydrolyzing enzyme from Streptomyces acting on the GalNAc-O-Ser(Thr) linkage (1998), J. Ferment. Bioeng., 85, 381-387.
[Ashida 2000a] Ashida, H.; Yamamoto, K.; Murata, T.; Usui, T.; Kumagai, H. Characterization of endo-alpha-N-acetylgalactosaminidase from Bacillus sp. and syntheses of neo-oligosaccharides using its transglycosylation activity (2000), Arch. Biochem. Biophys., 373, 394-400.
[Fan 1990a] Fan, J.Q.; Kanatani, K.; Andoh, N.; Yamamoto, K.; Kumagai, H.; Tochikura, T. Release of T-antigen, a carcinoma marker from native human cells by endo-alpha-N-acetylgalactosaminidase of Alcaligenes sp. (1990), Biochem. Biophys. Res. Commun., 172, 341-347.
[Prasad 1997] Prasad, V.P.; Devaraj, H. Production of endo-N-acetyl-galactosaminidase from a mycoparasitic fungus Gliocladium virens (1997), Indian J. Exp. Biol., 35, 405-407.
[Ishii-Karakasa 1997] Ishii-Karakasa, I.; Iwase, H.; Hotta, K. Structural determination of the O-linked sialyl oligosaccharides liberated from fetuin with endo-alpha-N-acetylgalactosaminidase-S by HPLC analysis and 600-MHz 1H-NMR spectroscopy (1997), Eur. J. Biochem., 247, 709-715.
[Ishii-Karakasa 1992] Ishii-Karakasa, I.; Iwase, H.; Hotta, K.; Tanaka, Y.; Omura, S. Partial purification and characterization of an endo-alpha-N-acetylgalactosaminidase from the culture medium of Streptomyces sp. OH-11242 (1992), Biochem. J., 288, 475-482.
[Ashida 2000b] Ashida, H.; Yamamoto, K.; Kumagai, H. Trypsin inhibitory activity of bovine fetuin de-O-glycosylated by endo-alpha-N-acetylgalactosaminidase (2000), Biosci. Biotechnol. Biochem., 64, 2266-2268.
[Ajisaka 2001] Ajisaka, K.; Miyasato, M.; Ishii-Karakasa, I. Efficient synthesis of O-linked glycopeptide by a transglycosylation using endo alpha-N-acetylgalactosaminidase from Streptomyces sp (2001), Biosci. Biotechnol. Biochem., 65, 1240-1243.
[Ashida 2001] Ashida, H.; Yamamoto, K.; Kumagai, H. Enzymatic syntheses of T antigen-containing glycolipid mimicry using the transglycosylation activity of endo-alpha-N-acetylgalactosaminidase (2001), Carbohydr. Res., 330, 487-493.
[Fujita 2005] Fujita, K.; Oura, F.; Nagamine, N.; Katayama, T.; Hiratake, J.; Sakata, K.; Kumagai, H.; Yamamoto, K. Identification and molecular cloning of a novel glycoside hydrolase family of core 1 type O-glycan-specific endo-alpha-N-acetylgalactosaminidase from Bifidobacterium longum (2005), J. Biol. Chem., 280, 37415-37422.
[Katayama 2005] Katayama, T.; Fujita, K.; Yamamoto, K. Novel bifidobacterial glycosidases acting on sugar chains of mucin glycoproteins (2005), J. Biosci. Bioeng., 99, 457-465.
[Goda 2008] Goda, H.M.; Ushigusa, K.; Ito, H.; Okino, N.; Narimatsu, H.; Ito, M. Molecular cloning, expression, and characterization of a novel endo-alpha-N-acetylgalactosaminidase from Enterococcus faecalis (2008), Biochem. Biophys. Res. Commun., 375, 541-546.
[Ashida 2008] Ashida, H.; Maki, R.; Ozawa, H.; Tani, Y.; Kiyohara, M.; Fujita, M.; Imamura, A.; Ishida, H.; Kiso, M.; Yamamoto, K. Characterization of two different endo-alpha-N-acetylgalactosaminidases from probiotic and pathogenic enterobacteria, Bifidobacterium longum and Clostridium perfringens (2008), Glycobiology, 18, 727-734.
[Gregg 2009] Gregg, K.J.; Boraston, A.B. Cloning, recombinant production, crystallization and preliminary X-ray diffraction analysis of a family 101 glycoside hydrolase from Streptococcus pneumoniae (2009), Acta Crystallogr. Sect. F, 65, 133-135.
[Willis 2009] Willis, L.M.; Zhang, R.; Reid, A.; Withers, S.G.; Wakarchuk, W.W. Mechanistic investigation of the endo-alpha-N-acetylgalactosaminidase from Streptococcus pneumoniae R6 (2009), Biochemistry, 48, 10334-10341.
[Ashida 2010] Ashida, H.; Ozawa, H.; Fujita, K.; Suzuki, S.; Yamamoto, K. Syntheses of mucin-type O-glycopeptides and oligosaccharides using transglycosylation and reverse-hydrolysis activities of Bifidobacterium endo-alpha-N-acetylgalactosaminidase (2010), Glycoconj. J., 27, 125-132.
[Suzuki 2009] Suzuki, R.; Katayama, T.; Kitaoka, M.; Kumagai, H.; Wakagi, T.; Shoun, H.; Ashida, H.; Yamamoto, K.; Fushinobu, S. Crystallographic and mutational analyses of substrate recognition of endo-alpha-N-acetylgalactosaminidase from Bifidobacterium longum (2009), J. Biochem., 146, 389-398.
[Kiyohara 2012] Kiyohara, M.; Nakatomi, T.; Kurihara, S.; Fushinobu, S.; Suzuki, H.; Tanaka, T.; Shoda, S.; Kitaoka, M.; Katayama, T.; Yamamoto, K.; Ashida, H. alpha-N-acetylgalactosaminidase from infant-associated bifidobacteria belonging to novel glycoside hydrolase family 129 is implicated in alternative mucin degradation pathway (2012), J. Biol. Chem., 287, 693-700.
[Morio 2019] Morio, A.; Xu, J.; Masuda, A.; Kinoshita, Y.; Hino, M.; Morokuma, D.; Goda, H.; Okino, N.; Ito, M.; Mon, H.; Fujita, R.; Kusakabe, T.; Lee, J. Expression, purification, and characterization of highly active endo-alpha-N-acetylgalactosaminidases expressed by silkworm-baculovirus expression system (2019), J. Asia Pac. Entomol., 22, 404-408 .